Ortholog: tripartite motif-containing protein 10
KEGG ortholog K12002
Symbol: TRIM10

Functional classification:
* KEGG Orthology (KO) > Brite Hierarchies > Protein families: genetic information processing > Ubiquitin system
* Ubiquitin system > Ubiquitin ligases (E3) > Single Ring-finger type E3 > TRIM/RBCC proteins

Genes in model organisms:
* Homo sapiens (human): TRIM10
* Mus musculus (house mouse): Trim10
* Rattus norvegicus (rat): Trim10

References:
* Meroni G and Diez-Roux G. TRIM/RBCC, a novel class of 'single protein RING finger' E3 ubiquitin ligases. Bioessays 27:1147-57 (2005) doi:10.1002/bies.20304
* Harada H et al. HERF1, a novel hematopoiesis-specific RING finger protein, is required for terminal differentiation of erythroid cells. Mol Cell Biol 19:3808-15 (1999) doi:10.1128/MCB.19.5.3808
